RHEA:38491: 2-(9Z-octadecenoyl)-glycerol + H2O = glycerol + (9Z)-octadecenoate + H(+)

Left side:
- 2-(9Z-octadecenoyl)-glycerol [2-oleoylglycerol]: CHEBI:73990; formula C21H40O4, charge 0; SMILES CCCCCCCC/C=C\CCCCCCCC(=O)OC(CO)CO
- H2O [water]: CHEBI:15377; formula H2O, charge 0; SMILES O
Right side:
- glycerol: CHEBI:17754; formula C3H8O3, charge 0; SMILES OCC(O)CO
- (9Z)-octadecenoate [oleate]: CHEBI:30823; formula C18H33O2, charge -1; SMILES CCCCCCCC/C=C\CCCCCCCC(=O)[O-]
- H(+) [hydron]: CHEBI:15378; formula H, charge 1; SMILES [H+]
Reaction SMILES (left to right): CCCCCCCC/C=C\CCCCCCCC(=O)OC(CO)CO.[H]O[H]>>OCC(O)CO.CCCCCCCC/C=C\CCCCCCCC(=O)[O-].[H+]
Status: approved, chemically balanced.
Gene Ontology function: GO:0047372 monoacylglycerol lipase activity
Specific form of: (9Z-octadecenoyl)-glycerol + H2O = glycerol + (9Z)-octadecenoate + H(+) (RHEA:39955); a 2-acylglycerol + H2O = glycerol + a fatty acid + H(+) (RHEA:44688)

Enzymes curated in Swiss-Prot (40 proteins, 17 organisms):
- Homo sapiens (Human): ABHD16A, Phosphatidylserine lipase ABHD16A (O95870; physiological direction left-to-right; experimental; PMID:25290914); LIPE, Hormone-sensitive lipase (Q05469; physiological direction left-to-right; by similarity); PLB1, Phospholipase B1, membrane-associated (Q6P1J6; physiological direction left-to-right; by similarity); PNPLA6, Patatin-like phospholipase domain-containing protein 6 (Q8IY17; physiological direction left-to-right; experimental; PMID:11927584); ABHD12, Lysophosphatidylserine lipase ABHD12 (Q8N2K0; physiological direction left-to-right; experimental; PMID:22969151, PMID:30237167); MGLL, Monoglyceride lipase (Q99685; physiological direction left-to-right; experimental; PMID:22969151, PMID:24368842); ABHD6, Monoacylglycerol lipase ABHD6 (Q9BV23; physiological direction left-to-right; experimental; PMID:22969151)
- Mus musculus (Mouse): Mgll, Monoglyceride lipase (O35678; physiological direction left-to-right; by similarity); Lipe, Hormone-sensitive lipase (P54310; physiological direction left-to-right; experimental; PMID:21454566); Pnpla6, Patatin-like phospholipase domain-containing protein 6 (Q3TRM4; physiological direction left-to-right; by similarity); Plb1, Phospholipase B1, membrane-associated (Q3TTY0; physiological direction left-to-right; by similarity); Abhd6, Monoacylglycerol lipase ABHD6 (Q8R2Y0; physiological direction left-to-right; by similarity); Abhd12, Lysophosphatidylserine lipase ABHD12 (Q99LR1; physiological direction left-to-right; experimental; PMID:23297193); Abhd16a, Phosphatidylserine lipase ABHD16A (Q9Z1Q2; by similarity)
- Mycobacterium tuberculosis (strain ATCC 25618 / H37Rv): Rv0183, Monoacylglycerol lipase (O07427; physiological direction left-to-right; experimental; PMID:17784850)
- Oryctolagus cuniculus (Rabbit): PLB1, Phospholipase B1, membrane-associated (Q05017; physiological direction left-to-right; experimental; PMID:8509424)
- Saccharomyces cerevisiae (strain ATCC 204508 / S288c) (Baker's yeast): YJU3, Monoglyceride lipase (P28321; physiological direction left-to-right; experimental; PMID:20554061)
- Bos taurus (Bovine): LIPE, Hormone-sensitive lipase (P16386; physiological direction left-to-right; by similarity); ABHD12, Lysophosphatidylserine lipase ABHD12 (Q08DW9; by similarity); ABHD16A, Phosphatidylserine lipase ABHD16A (Q1JPD2; by similarity); ABHD6, Monoacylglycerol lipase ABHD6 (Q1LZ86; physiological direction left-to-right; by similarity)
- Cavia porcellus (Guinea pig): PLB1, Phospholipase B1, membrane-associated (O70320; physiological direction left-to-right; by similarity)
- Danio rerio (Zebrafish) (Brachydanio rerio): abhd12, Lysophosphatidylserine lipase ABHD12 (Q08C93; by similarity)
- Gallus gallus (Chicken): ABHD12, Lysophosphatidylserine lipase ABHD12 (Q5ZIN0; by similarity)
- Ictidomys tridecemlineatus (Thirteen-lined ground squirrel) (Spermophilus tridecemlineatus): LIPE, Hormone-sensitive lipase (Q9R101; physiological direction left-to-right; by similarity)
- Macaca fascicularis (Crab-eating macaque) (Cynomolgus monkey): ABHD12, Lysophosphatidylserine lipase ABHD12 (Q4R766; by similarity); ABHD16A, Phosphatidylserine lipase ABHD16A (Q4R8P0; by similarity)
- Monodelphis domestica (Gray short-tailed opossum): PLB1, Phospholipase B1, membrane-associated (Q06HQ7; physiological direction left-to-right; by similarity)
- Pongo abelii (Sumatran orangutan) (Pongo pygmaeus abelii): ABHD16A, Phosphatidylserine lipase ABHD16A (Q5R6S0; by similarity); PNPLA6, Patatin-like phospholipase domain-containing protein 6 (Q5RDS0; physiological direction left-to-right; by similarity)
- Rattus norvegicus (Rat): Plb1, Phospholipase B1, membrane-associated (O54728; physiological direction left-to-right; by similarity); Lipe, Hormone-sensitive lipase (P15304; physiological direction left-to-right; by similarity); Abhd6, Monoacylglycerol lipase ABHD6 (Q5XI64; physiological direction left-to-right; by similarity); Abhd12, Lysophosphatidylserine lipase ABHD12 (Q6AYT7; by similarity); Abhd16a, Phosphatidylserine lipase ABHD16A (Q6MG55; by similarity); Mgll, Monoglyceride lipase (Q8R431; by similarity)
- Sus scrofa (Pig): LIPE, Hormone-sensitive lipase (Q68J42; physiological direction left-to-right; by similarity)
- Xenopus laevis (African clawed frog): abhd6-a, Monoacylglycerol lipase abhd6-A (Q6GLL2; physiological direction left-to-right; by similarity); abhd6-b, Monoacylglycerol lipase abhd6-B (Q7SY73; physiological direction left-to-right; by similarity)
- Xenopus tropicalis (Western clawed frog) (Silurana tropicalis): abhd12, Lysophosphatidylserine lipase ABHD12 (B4F753; by similarity)

Literature: PMID:24095738, PMID:25290914, PMID:11927584, PMID:21454566, PMID:24368842, PMID:22969151, PMID:20554061, PMID:8509424, PMID:17784850
